CueR regulon
Psychromonas ingrahamii 37, RegPrecise 3

Biological process: Copper resistance
Effector: Copper ion, (Cu+)
Regulator family: MerR
Regulator locus tag: Ping_1385, Ping_1339
Regulog: CueR - Psychromonadaceae/Aeromonadales
Regulator type: Transcription factor
Regulation mode: activator (repressor)
Size: 4 genes in 2 operons
Method: comparative genomics reconstruction; positions are relative to the first gene's start codon

Regulated operons:
- copA-cueR. Site: ACCTTACCCTAAGGGTAATGG at -62 (score 4.8). Genes: copA (Ping_1340): Copper-translocating P-type ATPase (EC 3.6.3.4); cueR (Ping_1339): Copper-responsive transcriptional regulator, MerR family.
- copA2-COG4633. Site: ACCTTCCCCTAAGAGTAATGA at -69 (score 4.6). Genes: copA2 (Ping_1381): Copper-translocating P-type ATPase (EC 3.6.3.4); COG4633 (Ping_1382): Putative cupredoxin.
